Data on one enzyme class from the literature (BRENDA) (part 12 of 12)

Enzyme: EC 2.7.11.18: myosin-light-chain kinase.
Names used:
- MLCK; Mammalia, eukaryota, Gallus gallus, Homo sapiens, Bos taurus, Rattus norvegicus, Mus musculus, Oryctolagus cuniculus, Danio rerio, Lytechinus pictus, Ovis aries, Canis lupus familiaris, Sus scrofa [Kemp 1994, Kemp 1991, Guerriero 1986, Garcia 1997, Gao 2003, Yanase 2003, Grimm 2005, Deng 2005, Geguchadze 2004, Adachi 2003, Clayburgh 2004, Wadgaonkar 2005a, Tinsley 2004, Niggli 2006, Dudnakova 2006, Yang 2006, Gu 2006, Behling-Kelly 2007, Zhu 2006, Ryder 2007, Connell 2006, Seguchi 2007, Afonso 2007, Tokuoka 2006, Shimizu 2006]
- MLCK; further papers [Blair 2006, Lucero 2006, Reynoso 2007, Mizuno 2008, Injeti 2008, Nakamura 2008, Zhou 2008, Chan 2008, He 2008, Horman 2008, Borisov 2008, Chilcoat 2008, Zhu 2008, Fajmut 2008, Feighery 2008, Han 2008, Leguillette 2009, Takashima 2009, Xie 2009, Suzuki 2010, Zhang 2010, Khuon 2010, Ye 2008, Miyauchi 2009, Luh 2009]
- MLCK; further papers [Raina 2009, Leveille 2009, Costantini 2009, Obara 2010, Brown 2010, Shin 2009, Jin 2016, Vilitkevich 2015, McGinnis 2015, Alcala 2016, Martinsen 2014, Chen 2014, Lou 2015, Hong 2015, Li 2016, Watari 2017, Burbank 2016, Song 2017]
- MLCK-108; Gallus gallus [Alcala 2016]
- MLCK-210; Gallus gallus, Mus musculus [Kudryashov 2004, Reynoso 2007]
- MLCK-A; Dictyostelium discoideum [Tokumitsu 2004]
- MLCK1 (isoform); Homo sapiens [Pai 2020]
- MLCK2 (isoform); Homo sapiens [Pai 2020]
- MLCK210; Gallus gallus [Vilitkevich 2015]
- Myl12b; Rattus norvegicus [Li 2016]
- MYLK; Homo sapiens, Gallus gallus [Christie 2008, Alcala 2016, Hong 2015]
- Mylk3; Mus musculus [Taniguchi 2015]
- mylk5; Danio rerio [Lou 2015]
- myosin light chain kinase; Oryctolagus cuniculus, Gallus gallus, Dictyostelium discoideum, Homo sapiens, Mus musculus, Rattus norvegicus, Danio rerio, Lytechinus pictus, Ovis aries, Bos taurus, Canis lupus familiaris, Sus scrofa [Herring 1990, Takio 1985, Takio 1986, Guerriero 1986, Olson 1990, Shoemaker 1990, Tan 1991, Tan 1990, Garcia 1997, Lazar 1999, Potier 1995, Watterson 1999, Grimm 2005, Deng 2005, Kudryashov 2004, Adachi 2003, Wadgaonkar 2005a, Wadgaonkar 2005b, Herring 2006, Niggli 2006, Dudnakova 2006, Yang 2006, Gu 2006, Zhu 2006, Ryder 2007]
- myosin light chain kinase; further papers [Connell 2006, Seguchi 2007, Afonso 2007, Tokuoka 2006, Blair 2006, Lucero 2006, Lamprecht 2006, Reynoso 2007, Mizuno 2008, Injeti 2008, Nakamura 2008, Chan 2008, Christie 2008, He 2008, Horman 2008, Borisov 2008, Zhu 2008, Feighery 2008, Moitra 2008, Han 2008, Leguillette 2009, Takashima 2009, Suzuki 2010, Zhang 2010, Khuon 2010]
- myosin light chain kinase; further papers [Ye 2008, Luh 2009, Raina 2009, Leveille 2009, Costantini 2009, Obara 2010, Brown 2010, Shin 2009, Jin 2016, Vilitkevich 2015, Hong 2013, McGinnis 2015, Alcala 2016, Martinsen 2014, Chen 2014, Lou 2015, Hong 2015, Li 2016, Song 2017]
- myosin light chain kinase 2, skeletal/cardiac muscle; Homo sapiens [Deloukas 2001, Davis 2001]
- myosin light chain kinase A; Dictyostelium discoideum [Tokumitsu 2004]
- myosin light chain kinase, skeletal muscle; Rattus norvegicus [Roush 1988]
- myosin light chain kinase, smooth muscle; Oryctolagus cuniculus, Bos taurus [Gallagher 1991a, Gallagher 1991b, Kobayashi 1992]
- myosin light chain kinase, smooth muscle and non-muscle isozymes; Homo sapiens, Gallus gallus [Boeckmann 2003, Collinge 1992, Guerriero 1986, Olson 1990, Shoemaker 1990, Watterson 1995, Yoshikai 1992]
- myosin light-chain kinase; Bos taurus, Homo sapiens, Gallus gallus, Mus musculus [Behling-Kelly 2007, Zhou 2008, Chilcoat 2008, Xie 2009, Miyauchi 2009]
- myosine light chain kinase; Homo sapiens, Mus musculus [Geguchadze 2004, Tinsley 2004]
- nmMLCK; Homo sapiens, Oryctolagus cuniculus, Mus musculus [Wadgaonkar 2003, Zhu 2003, Shen 2015, Wang 2016]
- nmMLCK1 (non-muscle myosin light chain kinase variant); Homo sapiens [Brown 2010]
- nmMLCK2; Homo sapiens [Moitra 2008]
- non-muscle myosin light chain kinase; Homo sapiens, Oryctolagus cuniculus [Wadgaonkar 2003, Zhu 2003, Shen 2015]
- nonmuscle myosin light chain kinase; Mus musculus [Wang 2016]
- obscurin-associated kinase; Mus musculus, Homo sapiens, Rattus norvegicus [Borisov 2008]
- obscurin-MLCK-like kinase; Mus musculus, Homo sapiens, Rattus norvegicus [Borisov 2008]
- short myosin light chain kinase; Oryctolagus cuniculus [Dulyaninova 2004]
- skMLCK (skeletal muscle myosin light chain kinase); Rattus norvegicus [Takashima 2009]
- SMM light chain kinase; Homo sapiens [Hong 2015]
- smMLCK; Homo sapiens, Mus musculus [Wadgaonkar 2003, Tinsley 2004]
- smMLCK (smooth muscle myosin light chain kinase); Rattus norvegicus [Takashima 2009]
- smooth muscle MLCK; Gallus gallus [Alcala 2016]
- smooth muscle myosin light chain kinase; Mus musculus, Homo sapiens [Tinsley 2004, Hong 2015]
- smooth-muscle myosin light chain kinase; Homo sapiens [Wadgaonkar 2003]
- stretchin-MLCK; Drosophila melanogaster [Champagne 2000]
- Twitchin kinase; Mammalia [Kemp 1994]

References:
[Boeckmann 2003] Boeckmann, B.; Bairoch, A.; Apweiler, R.; Blatter, M.C.; Estreicher, A.; Gasteiger, E.; Martin M.J.; Michoud, K.; O'Donovan, C.; Phan, I.; Pilbout, S.; Schneider, M. The SWISS-PROT protein knowledgebase and its supplement TrEMBL (2003), Nucleic Acids Res., 31, 365-370.
[Deloukas 2001] Deloukas, P.; Matthews, L.H.; Ashurst, J.; Burton, J.; Gilbert, J.G.; et al. The DNA sequence and comparative analysis of human chromosome 20 (2001), Nature, 414, 865-871.
[Kemp 1994] Kemp, B.E.; Parker, M.W.; Hu, S.; Tiganis, T.; House, C. Substrate and pseudosubstrate interactions with protein kinases: determinants of specificity (1994), Trends Biochem. Sci., 19, 440-444.
[Kemp 1991] Kemp, B.E.; Pearson, R.B.; House, M. Pseudosubstrate-based peptide inhibitors (1991), Methods Enzymol., 201, 287-304.
[Davis 2001] Davis, J.S.; Hassanzadeh, S.; Winitsky, S.; Lin, H.; Satorius, C.; Vemuri, R.; Aletras, A.H.; Wen, H.; Epstein, N.D. The overall pattern of cardiac contraction depends on a spatial gradient of myosin regulatory light chain phosphorylation (2001), Cell, 107, 631-641.
[Herring 1990] Herring, B.P.; Stull, J.T.; Gallagher, P.J. Domain characterization of rabbit skeletal muscle myosin light chain kinase (1990), J. Biol. Chem., 265, 1724-1730.
[Takio 1985] Takio, K.; Blumenthal, D.K.; Edelman, A.M.; Walsh, K.A.; Krebs, E.G.; Titani, K. Amino acid sequence of an active fragment of rabbit skeletal muscle myosin light chain kinase (1985), Biochemistry, 24, 6028-6037.
[Takio 1986] Takio, K.; Blumenthal, D.K.; Walsh, K.A.; Titani, K.; Krebs, E.G. Amino acid sequence of rabbit skeletal muscle myosin light chain kinase (1986), Biochemistry, 25, 8049-8057.
[Collinge 1992] Collinge, M.; Matrisian, P.E.; Zimmer, W.E.; Shattuck, R.L.; Lukas, T.J.; Van Eldik, L.J.; Watterson, D.M. Structure and expression of a calcium-binding protein gene contained within a calmodulin-regulated protein kinase gene (1992), Mol. Cell. Biol., 12, 2359-2371.
[Guerriero 1986] Guerriero, V.Jr.; Russo, M.A.; Olson, N.J.; Putkey, J.A.; Means, A.R. Domain organization of chicken gizzard myosin light chain kinase deduced from a cloned cDNA (1986), Biochemistry, 25, 8372-8381.
[Olson 1990] Olson, N.J.; Pearson, R.B.; Needleman, D.S.; Hurwitz, M.Y.; Kemp, B.E.; Means, A.R. Regulatory and structural motifs of chicken gizzard myosin light chain kinase (1990), Proc. Natl. Acad. Sci. USA, 87, 2284-2288.
[Shoemaker 1990] Shoemaker, M.O.; Lau, W.; Shattuck, R.L.; Kwiatkowski, A.P.; Matrisian, P.E.; Guerra-Santos, L.; Wilson, E.; Lukas, T.J.; Van Eldik, L.J.; Watterson, D.M. Use of DNA sequence and mutant analyses and antisense oligodeoxynucleotides to examine the molecular basis of nonmuscle myosin light chain kinase autoinhibition, calmodulin recognition, and activity (1990), J. Cell Biol., 111, 1107-1125.
[Watterson 1995] Watterson, D.M.; Collinge, M.; Lukas, T.J.; Van Eldik, L.J.; Birukov, K.G.; Stepanova, O.V.; Shirinsky, V.P. Multiple gene products are produced from a novel protein kinase transcription region (1995), FEBS Lett., 373, 217-220.
[Yoshikai 1992] Yoshikai, S.; Ikebe, M. Molecular cloning of the chicken gizzard telokin gene and cDNA (1992), Arch. Biochem. Biophys., 299, 242-247.
[Roush 1988] Roush, C.L.; Kennelly, P.J.; Glaccum, M.B.; Helfman, D.M.; Scott, J.D.; Krebs, E.G. Isolation of the cDNA encoding rat skeletal muscle myosin light chain kinase. Sequence and tissue distribution (1988), J. Biol. Chem., 263, 10510-10516.
[Tan 1991] Tan, J.L.; Spudich, J.A. Characterization and bacterial expression of the Dictyostelium myosin light chain kinase cDNA. Identification of an autoinhibitory domain (1991), J. Biol. Chem., 266, 16044-16049.
[Tan 1990] Tan, J.L.; Spudich, J.A. Dictyostelium myosin light chain kinase. Purification and characterization (1990), J. Biol. Chem., 265, 13818-13824.
[Gallagher 1991a] Gallagher, P.J.; Herring, B.P.; Griffin, S.A.; Stull, J.T. Molecular characterization of a mammalian smooth muscle myosin light chain kinase [published erratum appears in J Biol Chem 1992 May 5;267(13):9450] (1991), J. Biol. Chem., 266, 23936-23944.
[Gallagher 1991b] Gallagher, P.J.; Herring, B.P. The carboxyl terminus of the smooth muscle myosin light chain kinase is expressed as an independent protein, telokin (1991), J. Biol. Chem., 266, 23945-23952.
[Garcia 1997] Garcia, J.G.N.; Lazar, V.; Gilbert-McClain, L.I.; Gallagher, P.J.; Verin, A.D. Myosin light chain kinase in endothelium: molecular cloning and regulation (1997), Am. J. Respir. Cell Mol. Biol., 16, 489-494.
[Lazar 1999] Lazar, V.; Garcia, J.G. A single human myosin light chain kinase gene (MLCK; MYLK) (1999), Genomics, 57, 256-267.
[Potier 1995] Potier, M.C.; Chelot, E.; Pekarsky, Y.; Gardiner, K.; Rossier, J.; Turnell, W.G. The human myosin light chain kinase (MLCK) from hippocampus: cloning, sequencing, expression, and localization to 3qcen-q21 (1995), Genomics, 29, 562-570.
[Watterson 1999] Watterson, D.M.; Schavocky, J.P.; Guo, L.; Weiss, C.; Chlenski, A.; Shirinsky, V.P.; Van Eldik, L.J.; Haiech, J. Analysis of the kinase-related protein gene found at human chromosome 3q21 in a multi-gene cluster: organization, expression, alternative splicing, and polymorphic marker (1999), J. Cell. Biochem., 75, 481-491.
[Kobayashi 1992] Kobayashi, H.; Inoue, A.; Mikawa, T.; Kuwayama, H.; Hotta, Y.; Masaki, T.; Ebashi, S. Isolation of cDNA for bovine stomach 155 kDa protein exhibiting myosin light chain kinase activity (1992), J. Biochem., 112, 786-791.
[Champagne 2000] Champagne, M.B.; Edwards, K.A.; Erickson, H.P.; Kiehart, D.P. Drosophila stretchin-MLCK is a novel member of the titin/myosin light chain kinase family (2000), J. Mol. Biol., 300, 759-777.
[Gao 2003] Gao, Y.; Kawano, K.; Yoshiyama, S.; Kawamichi, H.; Wang, X.; Nakamura, A.; Kohama, K. Myosin light chain kinase stimulates smooth muscle myosin ATPase activity by binding to the myosin heads without phosphorylating the myosin light chain (2003), Biochem. Biophys. Res. Commun., 305, 16-21.
[Yanase 2003] Yanase, M.; Ikeda, H.; Ogata, I.; Matsui, A.; Noiri, E.; Tomiya, T.; Arai, M.; Inoue, Y.; Tejima, K.; Nagashima, K.; Nishikawa, T.; Shibata, M.; Ikebe, M.; Rojkind, M.; Fujiwara, K. Functional diversity between Rho-kinase- and MLCK-mediated cytoskeletal actions in a myofibroblast-like hepatic stellate cell line (2003), Biochem. Biophys. Res. Commun., 305, 223-228.
[Grimm 2005] Grimm, M.; Haas, P.; Willipinski-Stapelfeldt, B.; Zimmermann, W.H.; Rau, T.; Pantel, K.; Weyand, M.; Eschenhagen, T. Key role of myosin light chain (MLC) kinase-mediated MLC2a phosphorylation in the alpha 1-adrenergic positive inotropic effect in human atrium (2005), Cardiovasc. Res., 65, 211-220.
[Deng 2005] Deng, M.; Williams, C.J.; Schultz, R.M. Role of MAP kinase and myosin light chain kinase in chromosome-induced development of mouse egg polarity (2005), Dev. Biol., 278, 358-366.
[Kudryashov 2004] Kudryashov, D.S.; Stepanova, O.V.; Vilitkevich, E.L.; Nikonenko, T.A.; Nadezhdina, E.S.; Shanina, N.A.; Lukas, T.J.; Van Eldik, L.J.; Watterson, D.M.; Shirinsky, V.P. Myosin light chain kinase (210 kDa) is a potential cytoskeleton integrator through its unique N-terminal domain (2004), Exp. Cell Res., 298, 407-417.
[Dulyaninova 2004] Dulyaninova, N.G.; Bresnick, A.R. The long myosin light chain kinase is differentially phosphorylated during interphase and mitosis (2004), Exp. Cell Res., 299, 303-314.
[Geguchadze 2004] Geguchadze, R.; Zhi, G.; Lau, K.S.; Isotani, E.; Persechini, A.; Kamm, K.E.; Stull, J.T. Quantitative measurements of Ca(2+)/calmodulin binding and activation of myosin light chain kinase in cells (2004), FEBS Lett., 557, 121-124.
[Adachi 2003] Adachi, T.; Stafford, S.; Kayaba, H.; Chihara, J.; Alam, R. Myosin light chain kinase mediates eosinophil chemotaxis in a mitogen-activated protein kinase-dependent manner (2003), J. Allergy Clin. Immunol., 111, 113-116.
[Tokumitsu 2004] Tokumitsu, H.; Hatano, N.; Inuzuka, H.; Ishikawa, Y.; Uyeda, T.Q.; Smith, J.L.; Kobayashi, R. Regulatory mechanism of Dictyostelium myosin light chain kinase A (2004), J. Biol. Chem., 279, 42-50.
[Clayburgh 2004] Clayburgh, D.R.; Rosen, S.; Witkowski, E.D.; Wang, F.; Blair, S.; Dudek, S.; Garcia, J.G.; Alverdy, J.C.; Turner, J.R. A differentiation-dependent splice variant of myosin light chain kinase, MLCK1, regulates epithelial tight junction permeability (2004), J. Biol. Chem., 279, 55506-55513.
[Wadgaonkar 2003] Wadgaonkar, R.; Nurmukhambetova, S.; Zaiman, A.L.; Garcia, J.G. Mutation analysis of the non-muscle myosin light chain kinase (MLCK) deletion constructs on CV1 fibroblast contractile activity and proliferation (2003), J. Cell. Biochem., 88, 623-634.
[Wadgaonkar 2005a] Wadgaonkar, R.; Linz-McGillem, L.; Zaiman, A.L.; Garcia, J.G. Endothelial cell myosin light chain kinase (MLCK) regulates TNFalpha-induced NFkappaB activity (2005), J. Cell. Biochem., 94, 351-364.
[Wadgaonkar 2005b] Wadgaonkar, R.; Dudek, S.M.; Zaiman, A.L.; Linz-McGillem, L.; Verin, A.D.; Nurmukhambetova, S.; Romer, L.H.; Garcia, J.G. Intracellular interaction of myosin light chain kinase with macrophage migration inhibition factor (MIF) in endothelium (2005), J. Cell. Biochem., 95, 849-858.
[Tinsley 2004] Tinsley, J.H.; Yuan, S.Y.; Wilson, E. Isoform-specific knockout of endothelial myosin light chain kinase: closing the gap on inflammatory lung disease (2004), Trends Pharmacol. Sci., 25, 64-66.
[Zhu 2003] Zhu, H.Q.; Wang, Y.; Hu, R.L.; Ren, B.; Zhou, Q.; Jiang, Z.K.; Gui, S.Y. Distribution and expression of non-muscle myosin light chain kinase in rabbit livers (2003), World J. Gastroenterol., 9, 2715-2719.
[Herring 2006] Herring, B.P.; El-Mounayri, O.; Gallagher, P.J.; Yin, F.; Zhou, J. Regulation of and telokin expression in smooth muscle tissues (2006), Am. J. Physiol., 291, C817-C827.
[Niggli 2006] Niggli, V.; Schmid, M.; Nievergelt, A. Differential roles of Rho-kinase and myosin light chain kinase in regulating shape, adhesion, and migration of HT1080 fibrosarcoma cells (2006), Biochem. Biophys. Res. Commun., 343, 602-608.
[Dudnakova 2006] Dudnakova, T.V.; Stepanova, O.V.; Dergilev, K.V.; Chadin, A.V.; Shekhonin, B.V.; Watterson, D.M.; Shirinsky, V.P. Myosin light chain kinase colocalizes with nonmuscle myosin IIB in myofibril precursors and sarcomeric Z-lines of cardiomyocytes (2006), Cell Motil. Cytoskeleton, 63, 375-383.
[Yang 2006] Yang, C.X.; Chen, H.Q.; Chen, C.; Yu, W.P.; Zhang, W.C.; Peng, Y.J.; He, W.Q.; Wei, D.M.; Gao, X.; Zhu, M.S. Microfilament-binding properties of N-terminal extension of the isoform of smooth muscle long myosin light chain kinase (2006), Cell Res., 16, 367-376.
[Gu 2006] Gu, L.Z.; Hu, W.Y.; Antic, N.; Mehta, R.; Turner, J.R.; de Lanerolle, P. Inhibiting myosin light chain kinase retards the growth of mammary and prostate cancer cells (2006), Eur. J. Cancer, 42, 948-957.
[Behling-Kelly 2007] Behling-Kelly, E.; McClenahan, D.; Kim, K.S.; Czuprynski, C.J. Viable "Haemophilus somnus" induces myosin light-chain kinase-dependent decrease in brain endothelial cell monolayer resistance (2007), Infect. Immun., 75, 4572-4581.
[Zhu 2006] Zhu, H.; Zhang, X.; Zuo, L.; Zhou, Q.; Gui, S.; Wei, W.; Wang, Y. Expression of myosin light chain kinase in kidney of streptozotocin-induced diabetic rats (2006), Int. J. Mol. Sci., 7, 510-518.
[Ryder 2007] Ryder, J.W.; Lau, K.S.; Kamm, K.E.; Stull, J.T. Enhanced skeletal muscle contraction with myosin light chain phosphorylation by a calmodulin-sensing kinase (2007), J. Biol. Chem., 282, 20447-20454.
[Connell 2006] Connell, L.E.; Helfman, D.M. Myosin light chain kinase plays a role in the regulation of epithelial cell survival (2006), J. Cell Sci., 119, 2269-2281.
[Seguchi 2007] Seguchi, O.; Takashima, S.; Yamazaki, S.; Asakura, M.; Asano, Y.; Shintani, Y.; Wakeno, M.; Minamino, T.; Kondo, H.; Furukawa, H.; Nakamaru, K.; Naito, A.; Takahashi, T.; Ohtsuka, T.; Kawakami, K.; Isomura, T.; Kitamura, S.; Tomoike, H.; Mochizuki, N.; Kitakaze, M. A cardiac myosin light chain kinase regulates sarcomere assembly in the vertebrate heart (2007), J. Clin. Invest., 117, 2812-2824.
[Afonso 2007] Afonso, P.V.; Ozden, S.; Prevost, M.C.; Schmitt, C.; Seilhean, D.; Weksler, B.; Couraud, P.O.; Gessain, A.; Romero, I.A.; Ceccaldi, P.E. Human blood-brain barrier disruption by retroviral-infected lymphocytes: role of myosin light chain kinase in endothelial tight-junction disorganization (2007), J. Immunol., 179, 2576-2583.
[Tokuoka 2006] Tokuoka, H.; Goda, Y. Myosin light chain kinase is not a regulator of synaptic vesicle trafficking during repetitive exocytosis in cultured hippocampal neurons (2006), J. Neurosci., 26, 11606-11614.
[Shimizu 2006] Shimizu, S.; Yoshida, T.; Wakamori, M.; Ishii, M.; Okada, T.; Takahashi, M.; Seto, M.; Sakurada, K.; Kiuchi, Y.; Mori, Y. Ca2+-calmodulin-dependent myosin light chain kinase is essential for activation of TRPC5 channels expressed in HEK293 cells (2006), J. Physiol., 570, 219-235.
[Blair 2006] Blair, S.A.; Kane, S.V.; Clayburgh, D.R.; Turner, J.R. Epithelial myosin light chain kinase expression and activity are upregulated in inflammatory bowel disease (2006), Lab. Invest., 86, 191-201.
[Lucero 2006] Lucero, A.; Stack, C.; Bresnick, A.R.; Shuster, C.B. A global, myosin light chain kinase-dependent increase in myosin II contractility accompanies the metaphase-anaphase transition in sea urchin eggs (2006), Mol. Biol. Cell, 17, 4093-4104.
[Lamprecht 2006] Lamprecht, R.; Margulies, D.S.; Farb, C.R.; Hou, M.; Johnson, L.R.; LeDoux, J.E. Myosin light chain kinase regulates synaptic plasticity and fear learning in the lateral amygdala (2006), Neuroscience, 139, 821-829.
[Reynoso 2007] Reynoso, R.; Perrin, R.M.; Breslin, J.W.; Daines, D.A.; Watson, K.D.; Watterson, D.M.; Wu, M.H.; Yuan, S. A role for long chain myosin light chain kinase (MLCK-210) in microvascular hyperpermeability during severe burns (2007), Shock, 28, 589-595.
[Mizuno 2008] Mizuno, Y.; Isotani, E.; Huang, J.; Ding, H.; Stull, J.T.; Kamm, K.E. Myosin light chain kinase activation and calcium sensitization in smooth muscle in vivo (2008), Am. J. Physiol. Cell Physiol., 295, C358-C364.
[Injeti 2008] Injeti, E.R.; Sandoval, R.J.; Williams, J.M.; Smolensky, A.V.; Ford, L.E.; Pearce, W.J. Maximal stimulation-induced in situ myosin light chain kinase activity is upregulated in fetal compared to adult ovine carotid arteries (2008), Am. J. Physiol. Heart Circ. Physiol., 295, H2289-H2298.
[Nakamura 2008] Nakamura, A.; Xie, C.; Zhang, Y.; Gao, Y.; Wang, H.H.; Ye, L.H.; Kishi, H.; Okagaki, T.; Yoshiyama, S.; Hayakawa, K.; Ishikawa, R.; Kohama, K. Role of non-kinase activity of myosin light-chain kinase in regulating smooth muscle contraction, a review dedicated to Dr. Setsuro Ebashi (2008), Biochem. Biophys. Res. Commun., 369, 135-143.
[Zhou 2008] Zhou, X.; Liu, Y.; You, J.; Zhang, H.; Zhang, X.; Ye, L. Myosin light-chain kinase contributes to the proliferation and migration of breast cancer cells through cross-talk with activated ERK1/2 (2008), Cancer Lett., 270, 312-327.
[Chan 2008] Chan, J.Y.; Takeda, M.; Briggs, L.E.; Graham, M.L.; Lu, J.T.; Horikoshi, N.; Weinberg, E.O.; Aoki, H.; Sato, N.; Chien, K.R.; Kasahara, H. Identification of cardiac-specific myosin light chain kinase (2008), Circ. Res., 102, 571-580.
[Christie 2008] Christie, J.D.; Ma, S.F.; Aplenc, R.; Li, M.; Lanken, P.N.; Shah, C.V.; Fuchs, B.; Albelda, S.M.; Flores, C.; Garcia, J.G. Variation in the myosin light chain kinase gene is associated with development of acute lung injury after major trauma (2008), Crit. Care Med., 36, 2794-2800.
[He 2008] He, W.Q.; Peng, Y.J.; Zhang, W.C.; Lv, N.; Tang, J.; Chen, C.; Zhang, C.H.; Gao, S.; Chen, H.Q.; Zhi, G.; Feil, R.; Kamm, K.E.; Stull, J.T.; Gao, X.; Zhu, M.S. Myosin light chain kinase is central to smooth muscle contraction and required for gastrointestinal motility in mice (2008), Gastroenterology, 135, 610-620.
[Horman 2008] Horman, S.; Morel, N.; Vertommen, D.; Hussain, N.; Neumann, D.; Beauloye, C.; El Najjar, N.; Forcet, C.; Viollet, B.; Walsh, M.P.; Hue, L.; Rider, M.H. AMP-activated protein kinase phosphorylates and desensitizes smooth muscle myosin light chain kinase (2008), J. Biol. Chem., 283, 18505-18512.
[Borisov 2008] Borisov, A.B.; Raeker, M.O.; Russell, M.W. Developmental expression and differential cellular localization of obscurin and obscurin-associated kinase in cardiac muscle cells (2008), J. Cell. Biochem., 103, 1621-1635.
[Chilcoat 2008] Chilcoat, C.D.; Sharief, Y.; Jones, S.L. Tonic protein kinase A activity maintains inactive beta2 integrins in unstimulated neutrophils by reducing myosin light-chain phosphorylation: role of myosin light-chain kinase and Rho kinase (2008), J. Leukoc. Biol., 83, 964-971.
[Zhu 2008] Zhu, H.Q.; Cheng, X.W.; Xiao, L.L.; Jiang, Z.K.; Zhou, Q.; Gui, S.Y.; Wei, W.; Wang, Y. Melatonin prevents oxidized low-density lipoprotein-induced increase of myosin light chain kinase activation and expression in HUVEC through ERK/MAPK signal transduction (2008), J. Pineal Res., 45, 328-334.
[Fajmut 2008] Fajmut, A.; Brumen, M. MLC-kinase/phosphatase control of Ca2+ signal transduction in airway smooth muscles (2008), J. Theor. Biol., 252, 474-481.
[Feighery 2008] Feighery, L.M.; Cochrane, S.W.; Quinn, T.; Baird, A.W.; OToole, D.; Owens, S.E.; ODonoghue, D.; Mrsny, R.J.; Brayden, D.J. Myosin light chain kinase inhibition: correction of increased intestinal epithelial permeability in vitro (2008), Pharm. Res., 25, 1377-1386.
[Moitra 2008] Moitra, J.; Evenoski, C.; Sammani, S.; Wadgaonkar, R.; Turner, J.R.; Ma, S.F.; Garcia, J.G. A transgenic mouse with vascular endothelial over-expression of the non-muscle myosin light chain kinase-2 isoform is susceptible to inflammatory lung injury: role of sexual dimorphism and age (2008), Transl. Res., 151, 141-153.
[Han 2008] Han, Y.J.; Hu, W.Y.; Piano, M.; de Lanerolle, P. Regulation of myosin light chain kinase expression by angiotensin II in hypertension (2008), Am. J. Hypertens., 21, 860-865.
[Leguillette 2009] Leguillette, R.; Laviolette, M.; Bergeron, C.; Zitouni, N.; Kogut, P.; Solway, J.; Kachmar, L.; Hamid, Q.; Lauzon, A.M. Myosin, transgelin, and myosin light chain kinase: expression and function in asthma (2009), Am. J. Respir. Crit. Care Med., 179, 194-204.
[Takashima 2009] Takashima, S. Phosphorylation of myosin regulatory light chain by myosin light chain kinase, and muscle contraction (2009), Circ. J., 73, 208-213.
[Xie 2009] Xie, C.; Zhang, Y.; Wang, H.H.; Matsumoto, A.; Nakamura, A.; Ishikawa, R.; Yoshiyama, S.; Hayakawa, K.; Kohama, K.; Gao, Y. Calcium regulation of non-kinase and kinase activities of recombinant myosin light-chain kinase and its mutants (2009), IUBMB Life, 61, 1092-1098.
[Suzuki 2010] Suzuki, T.; Nishimukai, M.; Takechi, M.; Taguchi, H.; Hamada, S.; Yokota, A.; Ito, S.; Hara, H.; Matsui, H. The nondigestible disaccharide epilactose increases paracellular Ca absorption via Rho-associated kinase- and myosin light chain kinase-dependent mechanisms in rat small intestines (2010), J. Agric. Food Chem., 58, 1927-1932.
[Zhang 2010] Zhang, W.C.; Peng, Y.J.; Zhang, G.S.; He, W.Q.; Qiao, Y.N.; Dong, Y.Y.; Gao, Y.Q.; Chen, C.; Zhang, C.H.; Li, W.; Shen, H.H.; Ning, W.; Kamm, K.E.; Stull, J.T.; Gao, X.; Zhu, M.S. Myosin light chain kinase is necessary for tonic airway smooth muscle contraction (2010), J. Biol. Chem., 285, 5522-5531.
[Khuon 2010] Khuon, S.; Liang, L.; Dettman, R.W.; Sporn, P.H.; Wysolmerski, R.B.; Chew, T.L. Myosin light chain kinase mediates transcellular intravasation of breast cancer cells through the underlying endothelial cells: a three-dimensional FRET study (2010), J. Cell Sci., 123, 431-440.
[Ye 2008] Ye, D.; Ma, T.Y. Cellular and molecular mechanisms that mediate basal and tumour necrosis factor-alpha-induced regulation of myosin light chain kinase gene activity (2008), J. Cell. Mol. Med., 12, 1331-1346.
[Miyauchi 2009] Miyauchi, E.; Morita, H.; Tanabe, S. Lactobacillus rhamnosus alleviates intestinal barrier dysfunction in part by increasing expression of zonula occludens-1 and myosin light-chain kinase in vivo (2009), J. Dairy Sci., 92, 2400-2408.
[Luh 2009] Luh, C.; Kuhlmann, C.R.; Ackermann, B.; Timaru-Kast, R.; Luhmann, H.J.; Behl, C.; Werner, C.; Engelhard, K.; Thal, S.C. Inhibition of myosin light chain kinase reduces brain edema formation after traumatic brain injury (2009), J. Neurochem., 112, 1015-1025.
[Raina 2009] Raina, H.; Zacharia, J.; Li, M.; Wier, W.G. Activation by Ca2+/calmodulin of an exogenous myosin light chain kinase in mouse arteries (2009), J. Physiol., 587, 2599-2612.
[Leveille 2009] Leveille, N.; Fournier, A.; Labrie, C. Androgens down-regulate myosin light chain kinase in human prostate cancer cells (2009), J. Steroid Biochem. Mol. Biol., 114, 174-179.
[Costantini 2009] Costantini, T.W.; Loomis, W.H.; Putnam, J.G.; Kroll, L.; Eliceiri, B.P.; Baird, A.; Bansal, V.; Coimbra, R. Pentoxifylline modulates intestinal tight junction signaling after burn injury: effects on myosin light chain kinase (2009), J. Trauma, 66, 17-24.
[Obara 2010] Obara, K.; Mitate, A.; Nozawa, K.; Watanabe, M.; Ito, Y.; Nakayama, K. Interactive role of protein phosphatase 2A and protein kinase Calpha in the stretch-induced triphosphorylation of myosin light chain in canine cerebral artery (2010), J. Vasc. Res., 47, 115-127.
[Brown 2010] Brown, M.; Adyshev, D.; Bindokas, V.; Moitra, J.; Garcia, J.G.; Dudek, S.M. Quantitative distribution and colocalization of non-muscle myosin light chain kinase isoforms and cortactin in human lung endothelium (2010), Microvasc. Res., 80, 75-88.
[Shin 2009] Shin, D.H.; Chun, Y.S.; Lee, K.H.; Shin, H.W.; Park, J.W. Arrest defective-1 controls tumor cell behavior by acetylating myosin light chain kinase (2009), PLoS ONE, 4, e7451.
[Jin 2016] Jin, Y.; Blikslager, A.T. Myosin light chain kinase mediates intestinal barrier dysfunction via occludin endocytosis during anoxia/reoxygenation injury (2016), Am. J. Physiol. Cell Physiol., 311, C996-C1004.
[Vilitkevich 2015] Vilitkevich, E.L.; Khapchaev, A.Y.; Kudryashov, D.S.; Nikashin, A.V.; Schavocky, J.P.; Lukas, T.J.; Watterson, D.M.; Shirinsky, V.P. Phosphorylation regulates interaction of 210-kDa myosin light chain kinase N-terminal domain with actin cytoskeleton (2015), Biochemistry (Moscow), 80, 1288-1297.
[Hong 2013] Hong, F.; Facemyer, K.C.; Carter, M.S.; Jackson, d.e.l..R.; Haldeman, B.D.; Ruana, N.; Sutherland, C.; Walsh, M.P.; Cremo, C.R.; Baker, J.E. Kinetics of myosin light chain kinase activation of smooth muscle myosin in an in vitro model system (2013), Biochemistry, 52, 8489-8500.
[McGinnis 2015] McGinnis, L.A.; Lee, H.J.; Robinson, D.N.; Evans, J.P. MAPK3/1 (ERK1/2) and myosin light chain kinase in mammalian eggs affect myosin-II function and regulate the metaphase II state in a calcium- and zinc-dependent manner (2015), Biol. Reprod., 92, 146.
[Alcala 2016] Alcala, D.B.; Haldeman, B.D.; Brizendine, R.K.; Krenc, A.K.; Baker, J.E.; Rock, R.S.; Cremo, C.R. Myosin light chain kinase steady-state kinetics: comparison of smooth muscle myosin II and nonmuscle myosin IIB as substrates (2016), Cell Biochem. Funct., 34, 469-474.
[Martinsen 2014] Martinsen, A.; Dessy, C.; Morel, N. Regulation of calcium channels in smooth muscle: new insights into the role of myosin light chain kinase (2014), Channels, 8, 402-413.
[Chen 2014] Chen, C.; Tao, T.; Wen, C.; He, W.Q.; Qiao, Y.N.; Gao, Y.Q.; Chen, X.; Wang, P.; Chen, C.P.; Zhao, W.; Chen, H.Q.; Ye, A.P.; Peng, Y.J.; Zhu, M.S. Myosin light chain kinase (MLCK) regulates cell migration in a myosin regulatory light chain phosphorylation-independent mechanism (2014), J. Biol. Chem., 289, 28478-28488.
[Lou 2015] Lou, S.S.; Diz-Munoz, A.; Weiner, O.D.; Fletcher, D.A.; Theriot, J.A. Myosin light chain kinase regulates cell polarization independently of membrane tension or Rho kinase (2015), J. Cell Biol., 209, 275-288.
[Hong 2015] Hong, F.; Brizendine, R.K.; Carter, M.S.; Alcala, D.B.; Brown, A.E.; Chattin, A.M.; Haldeman, B.D.; Walsh, M.P.; Facemyer, K.C.; Baker, J.E.; Cremo, C.R. Diffusion of myosin light chain kinase on actin: A mechanism to enhance myosin phosphorylation rates in smooth muscle (2015), J. Gen. Physiol., 146, 267-280.
[Li 2016] Li, L.; Wu, X.; Yue, H.Y.; Zhu, Y.C.; Xu, J. Myosin light chain kinase facilitates endocytosis of synaptic vesicles at hippocampal boutons (2016), J. Neurochem., 138, 60-73.
[Shen 2015] Shen, K.; Ramirez, B.; Mapes, B.; Shen, G.R.; Gokhale, V.; Brown, M.E.; Santarsiero, B.; Ishii, Y.; Dudek, S.M.; Wang, T.; Garcia, J.G. Structure-function analysis of the non-muscle myosin light chain kinase (nmMLCK) isoform by NMR spectroscopy and molecular modeling: influence of MYLK variants (2015), PLoS ONE, 10, e0130515.
[Taniguchi 2015] Taniguchi, M.; Okamoto, R.; Ito, M.; Goto, I.; Fujita, S.; Konishi, K.; Mizutani, H.; Dohi, K.; Hartshorne, D.J.; Itoh, T. New isoform of cardiac myosin light chain kinase and the role of cardiac myosin phosphorylation in alpha1-adrenoceptor mediated inotropic response (2015), PLoS ONE, 10, e0141130.
[Watari 2017] Watari, A.; Sakamoto, Y.; Hisaie, K.; Iwamoto, K.; Fueta, M.; Yagi, K.; Kondoh, M. Rebeccamycin attenuates TNF-alpha-induced intestinal epithelial barrier dysfunction by inhibiting myosin light chain kinase production (2017), Cell. Physiol. Biochem., 41, 1924-1934 .
[Burbank 2016] Burbank, M.G.; Burban, A.; Sharanek, A.; Weaver, R.J.; Guguen-Guillouzo, C.; Guillouzo, A. Early alterations of bile canaliculi dynamics and the Rho kinase/myosin light chain kinase pathway are characteristics of drug-induced intrahepatic cholestasis (2016), Drug Metab. Dispos., 44, 1780-1793 .
[Pai 2020] Pai, Y.C.; Weng, L.T.; Wei, S.C.; Wu, L.L.; Shih, D.Q.; Targan, S.R.; Turner, J.R.; Yu, L.C. Gut microbial transcytosis induced by tumor necrosis factor-like 1A-dependent activation of a myosin light chain kinase splice variant contributes to inflammatory bowel disease (2020), J. Crohns Colitis, 2021, 258-272 .
[Wang 2016] Wang, T.; Mathew, B.; Wu, X.; Shimizu, Y.; Rizzo, A.N.; Dudek, S.M.; Weichselbaum, R.R.; Jacobson, J.R.; Hecker, L.; Garcia, J.G. Nonmuscle myosin light chain kinase activity modulates radiation-induced lung injury (2016), Pulm. Circ., 6, 234-239 .
[Song 2017] Song, K.H.; Lee, J.; Jung, H.R.; Park, H.; Doh, J. Turning behaviors of T cells climbing up ramp-like structures are regulated by myosin light chain kinase activity and lamellipodia formation (2017), Sci. Rep., 7, 11533 .